MNXR202760: reaction in the MetaNetX namespace

Reaction: N-(1-deoxy-beta-D-fructopyranos-1-yl)-L-leucine + O2 = (2S)-4-methyl-2-[(E)-{[(2R,3S,4R,5R)-2,3,4,5-tetrahydroxyoxan-2-yl]methylidene}amino]pentanoate + H(+) + H2O2
Mass and charge balanced.
Compounds:
- N-(1-deoxy-beta-D-fructopyranos-1-yl)-L-leucine (MNXM1409469; chebi:228155), C12H23NO7, charge 0, SMILES CC(C)C[C@H]([NH2+]C[C@@]1(O)OC[C@@H](O)[C@@H](O)[C@@H]1O)C(=O)[O-]
- O2 (MNXM735438; chebi:15379), O2, charge 0, SMILES O=O
- (2S)-4-methyl-2-[(E)-{[(2R,3S,4R,5R)-2,3,4,5-tetrahydroxyoxan-2-yl]methylidene}amino]pentanoate (MNXM1409470; chebi:228156), C12H20NO7, charge -1, SMILES CC(C)C[C@H](/N=C/[C@@]1(O)OC[C@@H](O)[C@@H](O)[C@@H]1O)C(=O)[O-]
- H(+) (MNXM1; mnx:PROTON), H, charge 1, SMILES [H+]
- H2O2 (MNXM732620; chebi:16240), H2O2, charge 0, SMILES [H]OO[H]

The same reaction in each source database:
- Rhea 77871: N-(1-deoxy-beta-D-fructopyranos-1-yl)-L-leucine + O2 = (2S)-4-methyl-2-[(E)-{[(2R,3S,4R,5R)-2,3,4,5-tetrahydroxyoxan-2-yl]methylidene}amino]pentanoate + H2O2 + H(+)
